Ortholog: small glutamine-rich tetratricopeptide repeat-containing protein alpha
KEGG ortholog K16365
Symbol: SGTA

Pathways:
  Protein export (map03060)

Functional classification:
  KEGG Orthology (KO) > Brite Hierarchies > Protein families: genetic information processing > Chaperones and folding catalysts
  KEGG Orthology (KO) > Brite Hierarchies > Protein families: signaling and cellular processes > Exosome
  Chaperones and folding catalysts > Other chaperones and cochaperones > Others
  Exosome > Exosomal proteins > Exosomal proteins of haemopoietic cells  (B-cell, T-cell, DC-cell, reticulocyte, and mast cell)

Genes in model organisms:
  Homo sapiens (human): SGTA
  Mus musculus (house mouse): Sgta
  Drosophila melanogaster (fruit fly): Sgt
  Caenorhabditis elegans (nematode): sgt-1
  Saccharomyces cerevisiae (budding yeast): SGT2
  Arabidopsis thaliana (thale cress): TPR8
  Rattus norvegicus (rat): Sgta
  Danio rerio (zebrafish): sgta
  Schizosaccharomyces pombe (fission yeast): sgt2

References:
  Kordes E et al. Isolation and characterization of human SGT and identification of homologues in Saccharomyces cerevisiae and Caenorhabditis elegans. Genomics 52:90-4 (1998) PMID:9740675
  Dutta S and Tan YJ. Structural and functional characterization of human SGT and its interaction with Vpu of the human immunodeficiency virus type 1. Biochemistry 47:10123-31 (2008) doi:10.1021/bi800758a
